Reverse cholesterol transport pathway delivers free cholesterol from macrophages or other cells to the liver or intestine for excretion
Differential Effects of Aerobic Exercise, Resistance Training and Combined Exercise Modalities on Cholesterol and the Lipid Profile: Review, Synthesis and Recommendations. Steven Mann, et al. Sports Med. 2014;44(2):211-221. PMC3906547, F1

The reverse cholesterol transport pathway delivers free cholesterol from macrophages or other cells to the liver or intestine for excretion. The process is regulated by enzymes such as lecithin-cholesterol acyltrans (LCAT) and cholesterol ester transfer protein (CETP). ApoA-1 apolipoprotein A-1, CE cholesterol esters, HDL high-density lipoprotein, HL hepatic lipase, LDLR low-density lipoprotein receptor, ndHDL nascent discoidal high-density lipoprotein, PLPT phospholipid transfer protein. From Ohashi et al. [] by permission of Oxford University Press

Candidate Homo sapiens genes, from OCR of the figure and alias matching: LDLR, LCAT, PLTP, CETP, HDL3
